Organism: Homo sapiens

Regulation collected from pathway and interaction resources:
STK4 (Serine/threonine-protein kinase 4) acts on [this gene product] [HINT, HPRD, IntAct, KEGG, Lit-BM-17, PhosphoPoint, SPIKE, iPTMnet; PMID 17598981, 20562859, 24366813, 26578655, 33961781, 35271311, 15109305, 14729613, 20920251, 23386615, 23455922, 24255178, 26186194, 17145710]
ATM (Serine-protein kinase ATM) activates [this gene product] [InnateDB, PhosphoSite, REACH, RLIMS-P, SIGNOR, SPIKE, Sparser, iPTMnet; PMID 10608806, 31175105, 19962312, 22389451, 22438769, 27322327, 33786612]
AURKA (Aurora kinase A) inhibits [this gene product] [HINT, HPRD, PhosphoSite, RLIMS-P, SIGNOR, SPIKE, Sparser, iPTMnet; PMID 21874044, 17563743, 22438769, 30944388, 31963420, 33451333, 19276349]
PRKCA (Protein kinase C alpha type) acts on [this gene product] [PhosphoSite, iPTMnet; PMID 17563743, 18071316, 18514071, 19276349, 20655196, 21468893, 21874044]
HRAS (GTPase HRas) activates [this gene product] [HINT, HPRD, IntAct, KEGG, SPIKE, Wang; PMID 10998413, 18596699, 16810318, 32814053, 17145710]
CDK4 (Cyclin-dependent kinase 4) inhibits [this gene product] [PhosphoSite, SIGNOR, Sparser, iPTMnet; PMID 18071316, 22438769, 22548173, 31963420]
CNKSR1 (Connector enhancer of kinase suppressor of ras 1) activates [this gene product] [HINT, HPRD, Lit-BM-17, SIGNOR, SPIKE; PMID 15075335, 15670823, 22830020]
RASSF5 (Ras association domain-containing protein 5) activates [this gene product] [HPRD, KEGG, SIGNOR, SPIKE, Wang; PMID 11857081, 22195963, 16713569]
AURKB (Aurora kinase B) inhibits [this gene product] [PhosphoSite, RLIMS-P, SIGNOR, iPTMnet; PMID 19276349, 19887622]
MOAP1 (Modulator of apoptosis 1) activates [this gene product] [HPRD, SIGNOR; PMID 15949439, 26269600]
ATR (Serine/threonine-protein kinase ATR) acts on [this gene product] [PhosphoSite, iPTMnet; PMID 25368379]
CCND1 (G1/S-specific cyclin-D1) acts on [this gene product] [KEGG, SIGNOR; PMID 18071316]
CCND1+CDK4 complex inhibits [this gene product] [SIGNOR; PMID 18071316]
CHEK1 (Serine/threonine-protein kinase Chk1) acts on [this gene product] [PhosphoSite, REACH, RLIMS-P, SIGNOR, Sparser, iPTMnet; PMID 24197116]
GSK3B (Glycogen synthase kinase-3 beta) acts on [this gene product] [PhosphoSite, iPTMnet; PMID 20069457]
KRAS (GTPase KRas) activates [this gene product] [KEGG, SIGNOR, Wang; PMID 22195963]
Signalling regulators without a cited paper, each activates [this gene product]: GNL3, RRAS2 [KEGG]; NRAS [KEGG, Wang]
Signalling regulators without a cited paper, each acts on [this gene product]: PRKACA [PhosphoSite, iPTMnet]
DNMT1 (DNA (cytosine-5)-methyltransferase 1) induces transcription of [this gene product] [ExTRI, TRRUST, DoRothEA confidence D; PMID 22762887, 23038753, 24247422]
TP53 (Cellular tumor antigen p53) represses transcription of [this gene product] [DoRothEA-A, ExTRI, HTRI, HTRIdb, TRRUST, DoRothEA confidence A; PMID 21364923, 23038753, 23779024]
E2F1 (Transcription factor E2F1) induces transcription of [this gene product] [ENCODE-proximal, ExTRI, NTNU.Curated; PMID 20877461, 23251702]
SP1 (Transcription factor Sp1) induces transcription of [this gene product] [ExTRI, TRRUST, DoRothEA confidence D; PMID 15870267, 19450668]
MYCN (N-myc proto-oncogene protein) induces transcription of [this gene product] [ExTRI, NTNU.Curated; PMID 23280764]
SP3 (Transcription factor Sp3) induces transcription of [this gene product] [GEREDB, TRRUST, DoRothEA confidence D; PMID 19450668]
hsa-miR-373-3p targets the mRNA of [this gene product] [miRTarBase; PMID 21086164]
hsa-miR-602 targets the mRNA of [this gene product] [miRDeathDB; PMID 20364114]
Phosphorylation at Thr38 by CHEK1 [PhosphoSite]
Phosphorylation at Thr43 by CHEK1 [PhosphoSite]
Phosphorylation at Ser131 by ATM [PhosphoSite]; ATR [PhosphoSite]
Phosphorylation at Ser135 by ATM [PhosphoSite, REACH, RLIMS-P, SIGNOR, Sparser; PMID 19962312, 22389451, 22438769, 27322327, 33786612]
Phosphorylation at Ser175 by GSK3B [PhosphoSite]
Phosphorylation at Ser178 by GSK3B [PhosphoSite]
Phosphorylation at Ser179 by GSK3B [PhosphoSite]
Phosphorylation at Ser182 by GSK3B [PhosphoSite]
Phosphorylation at Ser183 by GSK3B [PhosphoSite]
Phosphorylation at Ser184 by CHEK1 [PhosphoSite]
Phosphorylation at Ser188 by CHEK1 [PhosphoSite, REACH, RLIMS-P, SIGNOR, Sparser; PMID 24197116]
Phosphorylation at Ser197 by PRKCA [PhosphoSite]
Phosphorylation at Thr202 by AURKA [PhosphoSite]
Phosphorylation at Ser203 by CDK4 [PhosphoSite]; AURKA [PhosphoSite]; AURKB [PhosphoSite]; PRKACA [PhosphoSite]; PRKCA [PhosphoSite]
Phosphorylation at Thr206 by AURKA [HPRD, PhosphoSite, SIGNOR, Sparser; PMID 17563743, 22438769, 30944388, 33451333]
Phosphorylation at Ser207 by AURKA [PhosphoSite, RLIMS-P, SIGNOR, Sparser; PMID 17563743, 22438769, 30944388, 31963420, 33451333]; CDK4 [PhosphoSite, SIGNOR, Sparser; PMID 18071316, 22438769, 22548173, 31963420]; CCND1 [PhosphoSite, SIGNOR, Sparser; PMID 18071316, 22438769, 22548173, 31963420]; AURKB [PhosphoSite, RLIMS-P, SIGNOR; PMID 19276349, 19887622]; PRKACA [PhosphoSite]
Binding partners, no direction known: BTRC [BioGRID, HINT, Lit-BM-17; PMID 21910689, 33961781, 21900206, 25900982]; DAXX [BioGRID, DIP, HINT, HPRD, IntAct, Lit-BM-17, SPIKE; PMID 21134643, 16810318, 18566590, 21643015, 23038753]; E4F1 [HPRD, IntAct, Lit-BM-17, SPIKE; PMID 14729613]; EWSR1 [Lit-BM-17, SPIKE; PMID 18347058]; EXOSC8 [HPRD, SPIKE; PMID 15231747]; LATS2 [HINT, Lit-BM-17; PMID 26578655]; MAP1B [HINT, HPRD, Lit-BM-17; PMID 15205320, 24366813, 33961781, 26186194]; MAP1S [BioGRID, HINT, HPRD, Lit-BM-17; PMID 15753381, 15205320, 24366813, 33961781, 26186194]; NUDT10 [HPRD, SPIKE; PMID 16169070]; [this gene product] [HINT, HPRD, Lit-BM-17; PMID 26578655, 11857081]; XPA [HPRD, SPIKE; PMID 10888881, 17145710]

Intercellular roles and location: intracellular
SIGNOR pathways: Non-small-cell lung cancer (NSCLC)
NetPath pathways: Tumor necrosis factor (TNF) alpha

Target: RASSF1
Identifier: Q9NS23
Protein name: Ras association domain-containing protein 1